Cytidine 2'-phosphate
KEGG compound C03104
Also called: 2'-Cytidylic acid; Cytidine 2'-monophosphate

## Properties
- Formula: C9H14N3O8P
- Exact mass: 323.0519
- Mol weight: 323.1965

## Cross-references
- CAS: 85-94-9
- PubChem: 6000
- ChEBI: 28507
- PDB-CCD: C2P[PDBj]
- NIKKAJI: J4.929H
